KojR - Bacillales
Bacillales, RegPrecise 3

Biological process: Kojibiose utilization
Effector: Kojibiose
Regulator family: LacI
Regulator type: Transcription factor
Regulation mode: repressor
Genomes: Bacillus halodurans C-125 (5 genes); Anoxybacillus flavithermus WK1 (6 genes)
Most common sites: AAACCGAAACGTTTTGGATT, GATCCAAAACGTTTCGGATG, CAACCGAAACGTTTTGGAGG, AATCCGAAACGTTTTGGGAA, AATCCGAAACGTTTTGGAGG

Regulated gene orthologs, most conserved first:
- kojE (Kojibiose ABC transporter, substrate-binding protein): 2 of 2 genomes (BH3690, Aflv_2023)
- kojF (Kojibiose ABC transporter, permease protein 1): 2 of 2 genomes (BH3689, Aflv_2022)
- kojG (Kojibiose ABC transporter, permease protein 2): 2 of 2 genomes (BH3688, Aflv_2021)
- kojR (Kojibiose transcriptional regulator KojR, LacI family): 2 of 2 genomes (BH3692, Aflv_2026)
- gdb1 (Glycogen debranching enzyme): 1 of 2 genomes (BH3691)
- kojP (Kojibiose phosphorylase (EC 2.4.1.230)): 1 of 2 genomes (Aflv_2025)
- pgmB (Beta-phosphoglucomutase (EC 5.4.2.6)): 1 of 2 genomes (Aflv_2024)
